MNXR118618: diphthine synthase

Reaction: 3 S-adenosyl-L-homocysteine (MNXM1102167) + 2 H(+) (MNXM1) + diphthine residue (MNXM726848) = 3 S-adenosyl-L-methionine (MNXM1363767) + 2-[(3S)-amino-3-carboxypropyl]-L-histidine residue (MNXM728559)
Mass and charge balanced.
Compounds:
- S-adenosyl-L-homocysteine (MNXM1102167; chebi:57856), C14H20N6O5S, charge 0, SMILES NC1=NC=NC2=C1N=CN2[C@@H]1O[C@H](CSCC[C@H]([NH3+])C(=O)[O-])[C@@H](O)[C@H]1O
- H(+) (MNXM1; mnx:PROTON), H, charge 1, SMILES [H+]
- diphthine residue (MNXM726848; chebi:48230), C13H21N4O3*2, charge 1, SMILES [*]N[C@@H](CC1=CNC(CC[C@@H](C(=O)O)[N+](C)(C)C)=N1)C([*])=O
- S-adenosyl-L-methionine (MNXM1363767; chebi:59789), C15H23N6O5S, charge 1, SMILES C[S+](CC[C@H]([NH3+])C(=O)[O-])C[C@H]1O[C@@H](N2C=NC3=C2N=CN=C3N)[C@H](O)[C@@H]1O
- 2-[(3S)-amino-3-carboxypropyl]-L-histidine residue (MNXM728559; chebi:73995), C10H14N4O3*2, charge 0, SMILES [*]N[C@@H](CC1=CN=C(CC[C@H]([NH3+])C(=O)[O-])N1)C([*])=O
EC numbers: 2.1.1.98 (diphthine synthase)

The same reaction in each source database:
- MetaCyc RXN-14326: 3 S-adenosyl-L-methionine + a 2-[(3S)-3-amino-3-carboxypropyl]-L-histidine-[translation elongation factor 2] => a diphthine-[translation elongation factor 2] + 3 S-adenosyl-L-homocysteine + 3 H+
